Saroglitazar (USAN/INN)
KEGG drug D13044

## Properties
  Formula: C25H29NO4S
  Exact mass: 439.1817
  Mol weight: 439.57

## Efficacy
  Peroxisome proliferator-activated receptor (PPAR) agonist

## Targets
  NR1C (PPAR)

## Pathways of the targets
  PPAR signaling pathway (hsa03320)
  Adipocytokine signaling pathway (hsa04920)
  Non-alcoholic fatty liver disease (hsa04932)

## Classification
  Target-based classification of drugs > Nuclear receptors > Thyroid hormone like receptors > Peroxisome proliferator-activated receptor (PPAR) > NR1C (PPAR)

## Comment
  Treatment of primary biliary cholangitis, non-alcoholic steatohepatitis and nonalcoholic fatty liver disease in women with polycystic ovary syndrome
  Chemical structure group: DG03333

## Cross-references
  CAS: 495399-09-2
  PubChem: 505917317
